Relations of Homo sapiens EYA4 in HumanCyc, through Pathway Commons
Pathway Commons derived these pairs by rule from the database's reactions. Any PMIDs belong to those reactions, and may not test the pair.

EYA4 catalyses a step that precedes the step catalysed by SELENOO [PMID 30270044]; TPST1 [PMID 9501187]; TPST2.